IFNA1-CR2 role in B-cell ISGs induction (Human)
GO-CAM causal activity model. Organism: Homo sapiens.
Gene products: CR2, EIF2AK2, IFNA1, MX1

Activities:
1. cytokine activity, enabled by IFNA1 [direct assay: PMID 1634550]
   input: CR2 [PMID 1849076]
   occurs in: extracellular region [GO_REF:0000024]
   part of: type I interferon-mediated signaling pathway [PMID 30936491]
   directly positively regulates (+) step 2 (CR2 transmembrane signaling receptor activity) [biological aspect of ancestor: GO_REF:0000033]
2. transmembrane signaling receptor activity, enabled by CR2 [direct assay: PMID 1849076]
   occurs in: plasma membrane [GO_REF:0000033]
   part of: type I interferon-mediated signaling pathway [PMID 1849076]
   indirectly positively regulates (+) step 4 (MX1 GTPase activity) [direct assay: PMID 1849076]; step 3 (EIF2AK2 kinase activity) [direct assay: PMID 1849076]
3. kinase activity, enabled by EIF2AK2 [direct assay: PMID 21123651]
   occurs in: cytoplasm [PMID 21123651]
   part of: antiviral innate immune response [PMID 22948139]
4. GTPase activity, enabled by MX1 [biological aspect of ancestor: GO_REF:0000033]
   occurs in: cytoplasm [PMID 21859714]
   part of: antiviral innate immune response [PMID 25930096]